# Straboviridae homing endonuclease
KEGG ortholog K27661
